NDUFS2 (NADH dehydrogenase (ubiquinone) Fe-S protein 2, 49kDa (NADH-coenzyme Q reductase))
Signalling relations curated in SPIKE. Organism: Homo sapiens.

- Member of: IP sub-complex (complex)